Dihydroflavonol (cpd11236) in ModelSEED biochemistry

formula C15H12O3, charge 0, mass 240.0; SMILES O=C1C(O)c2ccccc2OC1c1ccccc1; InChIKey XVHMNLIDWWNNHG-UHFFFAOYSA-N

KEGG C15570

Formed in:
- O2 + 2-Oxoglutarate + Flavanone => CO2 + Succinate + Dihydroflavonol (rxn05073, EC 1.14.11.9)
- O2 + 2-Oxoglutarate + (2S)-Flavanone => CO2 + Succinate + Dihydroflavonol (rxn15670, EC 1.14.11.9)
Consumed in:
- O2 + 2-Oxoglutarate + Dihydroflavonol => H2O + CO2 + Succinate + Flavonol (rxn05096, EC 1.14.11.23)